1-hydroxypyrene
organism not stated, Comparative Toxicogenomics Database, MeSH C033146

1-hydroxypyrene results in increased activity of protein:
- ESR1, ESR2 (PMID 22989670)

Interactions in context:
- CYP3A4 protein affects the chemical synthesis of 1-hydroxypyrene (PMID 15910734)
- Testosterone affects the reaction [CYP3A4 protein affects the chemical synthesis of 1-hydroxypyrene] (PMID 15910734)
- Fulvestrant inhibits the reaction [1-hydroxypyrene results in increased activity of ESR1 protein] (PMID 22989670)
- 1-hydroxypyrene promotes the reaction [ESR2 protein binds to ESR2 protein] (PMID 22989670)
- Fulvestrant inhibits the reaction [1-hydroxypyrene results in increased activity of ESR2 protein] (PMID 22989670)
- 1-hydroxypyrene affects the reaction [Uridine Diphosphate Glucose affects the reaction [UGT3A2 protein affects the metabolism of Polycyclic Aromatic Hydrocarbons]] (PMID 32993298)
- 1-hydroxypyrene affects the reaction [Uridine Diphosphate Xylose affects the reaction [UGT3A2 protein affects the metabolism of Polycyclic Aromatic Hydrocarbons]] (PMID 32993298)
